Drug: Cefazedone (INN)
KEGG drug D07237

[Properties]
* Formula: C18H15Cl2N5O5S3
* Exact mass: 546.9612
* Mol weight: 548.45

[Efficacy]
* Antibacterial, Cell wall biosynthesis inhibitor

[Targets]
* penicillin binding protein

[Pathways of the targets]
* Peptidoglycan biosynthesis (ko00550)

[Class]
* Antibacterial
* DG01710  beta-Lactam antibiotic
* DG01714  Cephalosporin skeleton group
* DG01488  Cephem
* DG01774  First-generation cephalosporin

[Classification]
* Anatomical Therapeutic Chemical (ATC) classification > J ANTIINFECTIVES FOR SYSTEMIC USE > J01 ANTIBACTERIALS FOR SYSTEMIC USE > J01D OTHER BETA-LACTAM ANTIBACTERIALS > J01DB First-generation cephalosporins > J01DB06 Cefazedone
* Drug groups > Antibacterial > DG01710  beta-Lactam antibiotic > DG01714  Cephalosporin skeleton group > DG01488  Cephem
* Drug groups > Antibacterial > DG01774  First-generation cephalosporin
* Antimicrobials > Antibacterials > Cell wall biosynthesis inhibitor, beta-lactam > First-generation cephalosporin

[Comment]
* ATC code: J01DB06

[Cross-references]
* CAS: 56187-47-4
* PubChem: 51091575
* LigandBox: D07237
* NIKKAJI: J11.127I
